Organism: Homo sapiens
Source: UniProt tissue, tissue

Members (2):
- DISC1, NCKAP1

Category: Dentate gyrus of the hippocampus